Pathway figure: Reconstruction of central metabolic pathways for TM7 bacteria, based on completed genomes and draft SAG/MAG assemblies
Paper: Targeted isolation and cultivation of uncultivated bacteria by reverse genomics. Karissa L. Cross, et al. Nat Biotechnol. ;37(11):1314-1321. PMC6858544, F6

Caption: Reconstruction of central metabolic pathways for TM7 bacteria, based on completed genomes and draft SAG/MAG assemblies. Blue or green circles indicate broad presence in environmental and animal-associated TM7. Semicircles indicate occasional presence, associated with specific environments. Absent reactions are in red. The absence of genes encoding three essential pentose phosphate pathway enzymes in human oral TM7 is highlighted in gray.
